Protein: SOCS1 (suppressor of cytokine signaling 1)
Organism: Homo sapiens
Source: PhosphoSitePlus regulatory sites
Protein type: Inhibitor; UBIQUITIN LIGASE
UniProt: O15524

Modified sites with a known effect (1):
- Y80 phosphorylation: LLDACGFyWGPLSVH | domain SH2 | function: molecular association, regulation; intracellular localization; activity, inhibited | process: carcinogenesis, induced; signaling pathway regulation | protein binding: SOCS1 (induced); p53 (disrupted) | note: inactivates SOCS1-p53 senescence pathway; inhibits SOCS1 tumor suppressor activity;  induces dimers formation | PMID 31101761
